SynGO synapse annotation of Cap1
Organism: Mus musculus
Type: Gene Ontology causal activity model
Rationale: Figure 2: Reduced spine density and increased spine size in CAP1-KO neurons. Figure 3: CAP1 controls actin turnover and F-actin distribution in spines. "Hence, our data revealed an altered F-actin distribution within CAP1-KO spines, suggesting a role for CAP1 in organizing the postsynaptic actin cytoskeleton. Interestingly, F-actin disorganization was associated with an altered distribution of key PSD proteins. Together, we identified CAP1 as a novel regulator of the postsynaptic actin cytoskeleton relevant for both actin dynamics and F-actin organization." Figure 4: Helical folded domain and CARP domain are relevant for CAP1 function in spines. Figure 7: CAP1 and cofilin1 are functionally interdependent in spines.. Experimental description: "Generation of CAP1flx/flx and Cfl1flx/flx mice has been described before"

Annotated activities:
1. activity of Cap1 [PMID 36264429]
   part of: modification of postsynaptic actin cytoskeleton (occurs in glutamatergic synapse (part of hippocampal formation)) [PMID 36264429]

Gene products: Cap1